Automatic matches of the figure's words to Homo sapiens gene names (unchecked): IKBKE, TBK1, CGAS, IFNAR1, LZTR1, XRN1, MAVS, TRIM25
Automatic matches of the figure's words to Mus musculus gene names (unchecked): Ikbke, Tbk1, Cgas, Ifnar1, Och, Xrn1, Mavs, Trim25, Stat1, Stat2

Caption: The sensing of Dengue virus by the innate immune responses and multiple evasion strategies to hinder the production of type I interferons (IFN).The upper panel shows the sensing of viral infection by RIG-I and cGAS. DENV-derived PAMPs are recognized by various pathogen recognition receptors like RIG-I. Upon recognition of pathogenic RNA, RIG-I is translocated to the mitochondria-associated MAVS adaptor protein with the help of the 14-3-3 and TRIM25 proteins. This induces the formation of MAVS aggregates that serve as an immune signalosome to activate through phosphorylation transcription factors IRF3 and NF-κB. In turn, these transcription factors translocate to the nucleus and elicit the transactivation of type I IFN. Once produced, type I IFN is secreted into the extracellular space and activates, in paracrine and autocrine fashions, the JAK-STAT pathway, leading to the amplification of the antiviral response via the activation of STAT1, STAT2, and IRF9, a transcription factor complex known as ISGF3. Infection also leads to mitochondrial stress and the release of mtDNA into the cytosol. mtDNA is recognized by cGAS, which activates STING, leading to the activation of IRF3/NF-κB and IFN production. DENV has developed various countermeasures to evade and/or engage the RLR and cGAS/STING pathways and to hinder innate immune signalling. These evasion mechanisms include (1) posttranscriptional modification of vRNA; (2) inhibition of 14-3-3ε or TRIM25 to hinder RIG-I activation; (3) MAVS aggregation; (4) alterations in endomembrane architecture to disrupt the MAVS signalosome; (5) the inhibition of TBK1 and IKBKE kinase activation, preventing the activation of transcription factors like IRF3; (6) the disruption of cGAS/STING signalling; and (7) the dampening of ISGF3 complex activation that is required for late innate antiviral responses.
Paper: The Interplay between Dengue Virus and the Human Innate Immune System: A Game of Hide and Seek. Nicolas Tremblay, et al. Vaccines (Basel). 2019 Dec;7(4):145. PMC6963221, F1
Pathway figure: Sensing of Dengue virus by the innate immune responses and multiple evasion strategies to hinder the production of type I interferons (IFN).The upper panel shows the sensing of viral infection by RIG-I and cGAS
